SUMO E3 Ligases in Signaling Pathway of Cancer Cells
The Role of SUMO E3 Ligases in Signaling Pathway of Cancer Cells. Xiaoxia Shi, et al. Int J Mol Sci. 2022 Apr;23(7):3639. PMC8998487, F2

Overview of SUMOylation process. Maturation: Sentrin-specific proteases (SENPs) family converts SUMO into a mature form, which depends on C-terminal hydrolase activity of the family to cleave SUMO precursors, thereby exposing its diglycine residues. Activation: Mature SUMO is activated by the E1 enzyme, the cysteine residue of E1 is attached by SUMO to form a thioester bond between SUMO and SAE2 in an ATP consuming reaction. Conjugation: The activated SUMO is then transferred to the catalytic cysteine of the sole E2 enzyme Ubc9, forming a SUMO-Ubc9 thioester bond via an isopeptide linkage. Ligation: The specific lysine residue of substrate is attached by SUMO with the help of E3 ligases. De-modification: SENPs remove SUMO molecules from substrates, and the released SUMOs can be used in next cycle [].
